Pathway figure: Acid-sensing ion channels and downstream signalling in cancer cells: is there a mechanistic link?
Paper: Acid-sensing ion channels and downstream signalling in cancer cells: is there a mechanistic link?. Stefan Gründer, et al. Pflugers Arch. 2024;476(4):659-672. PMC11006730, F4
Automatic matches of the figure's words to Homo sapiens gene names (unchecked): RIPK1, RIPK3, RHOA

Caption: Proposed signalling pathways of ASIC1a in different cancers. In glioblastoma stem cells, it appears that under certain conditions ASIC1a can induce a programmed cell death involving RIPK1. For breast cancer cells, it has been reported that ASIC1a triggers the formation of ROS and ensuing activation of AKT and NF-κB. A similar pathway may be active in prostate cancer cells. For pancreatic cancer, it has been proposed that ASIC1a triggers the activation of RhoA and the ensuing EMT. For details, see text
